N1b-N2b:*-O3a:C8y+O1b-C8y+O3a
KEGG reaction class RC00250 (atom-type changes at the reaction centre, the different atoms and the matched atoms)

Substrate-product pairs:
- Hydroxylaminobenzene / Nitrobenzene
- 4-Nitroquinoline N-oxide / 4-Hydroxyaminoquinoline N-oxide
- 3-Nitrophenol / 3-Hydroxyaminophenol
- o-Nitrobenzoate / o-Hydroxylaminobenzoate
- Trinitrotoluene / 4-Hydroxylamino-2,6-dinitrotoluene
- Trinitrotoluene / 2-Hydroxylamino-4,6-dinitrotoluene
- 4-Hydroxylamino-2,6-dinitrotoluene / 2,4-Dihydroxylamino-6-nitrotoluene
- 4-Amino-2,6-dinitrotoluene / 4-Amino-2-hydroxylamino-6-nitrotoluene
- 2,4-Diamino-6-nitrotoluene / 2,4-Diamino-6-hydroxylaminotoluene
- 4-Nitrobenzoate / 4-Hydroxylaminobenzoate

Reactions:
- 4-Nitroquinoline N-oxide + 2 NADH + 2 H+ <=> 4-Hydroxyaminoquinoline N-oxide + 2 NAD+ + H2O (R04228)
- 4-Nitroquinoline N-oxide + 2 NADPH + 2 H+ <=> 4-Hydroxyaminoquinoline N-oxide + 2 NADP+ + H2O (R04229)
- o-Nitrobenzoate + 2 NADPH + 2 H+ <=> o-Hydroxylaminobenzoate + 2 NADP+ + H2O (R07727)
- Trinitrotoluene + 2 NADPH + 2 H+ <=> 4-Hydroxylamino-2,6-dinitrotoluene + 2 NADP+ + H2O (R08014)
- 4-Hydroxylamino-2,6-dinitrotoluene + 2 NADPH + 2 H+ <=> 2,4-Dihydroxylamino-6-nitrotoluene + 2 NADP+ + H2O (R08015)
- Trinitrotoluene + 2 NADH + 2 H+ <=> 4-Hydroxylamino-2,6-dinitrotoluene + 2 NAD+ + H2O (R08017)
- 2,4-Diamino-6-nitrotoluene <=> 2,4-Diamino-6-hydroxylaminotoluene (R08034)
- Trinitrotoluene + 2 NADH + 2 H+ <=> 2-Hydroxylamino-4,6-dinitrotoluene + 2 NAD+ + H2O (R08042)
- 4-Amino-2,6-dinitrotoluene + 2 NADH + 2 H+ <=> 4-Amino-2-hydroxylamino-6-nitrotoluene + 2 NAD+ + H2O (R08047)
- 3-Nitrophenol + 2 NADH + 2 H+ <=> 3-Hydroxyaminophenol + 2 NAD+ + H2O (R09288)
- Hydroxylaminobenzene + 2 NADP+ + H2O <=> Nitrobenzene + 2 NADPH + 2 H+ (R11744)
- 4-Nitrobenzoate + 2 NADPH + 2 H+ <=> 4-Hydroxylaminobenzoate + 2 NADP+ + H2O (R13557)

Pathways:
- Aminobenzoate degradation (rn00627)
- Nitrotoluene degradation (rn00633)
- Microbial metabolism in diverse environments (rn01120)

Orthologs:
- pyruvate ferredoxin oxidoreductase alpha subunit [EC:1.2.7.1] (K00169)
- pyruvate ferredoxin oxidoreductase beta subunit [EC:1.2.7.1] (K00170)
- pyruvate ferredoxin oxidoreductase delta subunit [EC:1.2.7.1] (K00171)
- pyruvate ferredoxin oxidoreductase gamma subunit [EC:1.2.7.1] (K00172)
- 2-oxoisovalerate/pyruvate ferredoxin oxidoreductase gamma subunit [EC:1.2.7.7 1.2.7.1] (K00189)
- anaerobic carbon-monoxide dehydrogenase iron sulfur subunit (K00196)
- anaerobic carbon-monoxide dehydrogenase catalytic subunit [EC:1.2.7.4] (K00198)
- hydrogenase large subunit [EC:1.12.99.6] (K06281)
- hydrogenase small subunit [EC:1.12.99.6] (K06282)
- nitroreductase [EC:1.-.-.-] (K10678)
- nitroreductase / dihydropteridine reductase [EC:1.-.-.- 1.5.1.34] (K10679)
- N-ethylmaleimide reductase [EC:1.-.-.-] (K10680)
- 2-nitrobenzoate nitroreductase [EC:1.7.1.-] (K15055)
- uptake hydrogenase small subunit [EC:1.12.99.6] (K23548)
- uptake hydrogenase large subunit [EC:1.12.99.6] (K23549)
- 4-nitrobenzoate reductase [EC:1.7.1.-] (K28519)
